# TPP - Rhodospirillales

Organism: Rhodospirillales
Source: RegPrecise 3
Regulator type: RNA regulatory element
Genomes: Gluconacetobacter diazotrophicus PAl 5 (1 genes); Azospirillum sp. B510 (7 genes); Rhodospirillum rubrum ATCC 11170 (1 genes); Magnetospirillum magnetotacticum MS-1 (2 genes); Gluconobacter oxydans 621H (9 genes); Magnetospirillum magneticum AMB-1 (1 genes); Granulibacter bethesdensis CGDNIH1 (1 genes); Rhodospirillum centenum SW (4 genes); Acetobacter pasteurianus IFO 3283-01 (2 genes)

Regulated gene orthologs, most conserved first:
- thiC (Thiamin biosynthesis protein ThiC): 9 of 9 genomes (Gdia_1390, AZL_005290, Rru_A2008, Magn03010971, GOX2225, amb0221, GbCGDNIH1_0108, RC1_3970, APA01_25230)
- thiO (Glycine oxidase ThiO (EC 1.4.3.19)): 4 of 9 genomes (AZL_004520, Magn03003992, GOX2226, RC1_3102)
- thiG (Thiazole biosynthesis protein ThiG): 3 of 9 genomes (AZL_004540, GOX2227, RC1_3100)
- thiS (Sulfur carrier protein ThiS): 2 of 9 genomes (AZL_004530, RC1_3101)
- thiD (Phosphomethylpyrimidine kinase ThiD (EC 2.7.4.7)): 2 of 9 genomes (GOX2230, APA01_13250)
- thiZ (Hydroxymethylpyrimidine ABC transporter, ATPase component): 1 of 9 genomes (AZL_014930)
- thiX (Hydroxymethylpyrimidine ABC transporter, transmembrane component): 1 of 9 genomes (AZL_014940)
- thiY (Hydroxymethylpyrimidine ABC transporter, substrate-binding component): 1 of 9 genomes (AZL_014950)
- thiE (Thiamin-phosphate pyrophosphorylase (EC 2.5.1.3)): 1 of 9 genomes (GOX2228)
- thiF (Sulfur carrier protein adenylyltransferase): 1 of 9 genomes (GOX2229)
- omp_thi (Predicted thiamin-specific outer membrane transporter, TonB-dependent): 1 of 9 genomes (GOX1347)
- thiK (predicted thiamine kinase, aminoglycoside phosphotransferase family): 1 of 9 genomes (GOX1346)
- pnuT (Predicted thiamin transporter PnuT): 1 of 9 genomes (GOX1345)

Biological process: Thiamine biosynthesis
Effector: Thiamine pyrophosphate
Regulator family: RF00059
